Reaction: H+ + NADPH + 2,3-Heptanedione <-> Unknown + NADP+ (SABIO-RK)
MetaNetX Reaction: MNXR131076

Canis familiaris: trans-1,2-dihydrobenzene-1,2-diol dehydrogenase (EC 1.3.1.20), DHDH (Q9TV68). Source: Purification and characterization of dimeric dihydrodiol dehydrogenase from dog liver (PMID 7852295).
  H+ + 2,3-Heptanedione + NADPH => NADP+ + Unknown; tissue liver; rate law Michaelis-Menten; pH 7.5, 25 °C; Km(2,3-Heptanedione) 0.00083 M, concentration(NADPH) 0.0001 M, Vmax 9.784e-05 katal g^-1, Vmax/Km(2,3-Heptanedione) 0.1183 katal M^-1 g^-1
Homo sapiens: With NAD(+) or NADP(+) as acceptor (EC 1.1.1), DHRS2 (Q13268). Source: Hep27, a member of the short-chain dehydrogenase/reductase family, is an NADPH-dependent dicarbonyl reductase expressed in vascular endothelial tissue (PMID 16685466).
  2,3-Heptanedione + H+ + NADPH => Unknown + NADP+; tissue Hep-G2 cell; rate law Michaelis-Menten; recombinant; pH 6.5, 25 °C; kcat 0.6667 ± 0.1483 s^-1, concentration(2,3-Heptanedione) 0 to 0.005 M, Km(2,3-Heptanedione) 0.0011 ± 0.0005 M, concentration(NADPH) 0.0002 M, kcat/Km(2,3-Heptanedione) 600 M^-1 s^-1